Curated chemical-gene interactions, Comparative Toxicogenomics Database
Organism: organism not stated

Interactions in context:
- the compound binds to and results in increased activity of PPARA protein (PMID 18040689)

Compound: lenabasum (MeSH C471849)
